Curated chemical-gene interactions, Comparative Toxicogenomics Database (part 2 of 2)
Organism: Mus musculus

- Pregnenolone Carbonitrile inhibits the reaction [the compound affects the localization of MCL1 protein] (PMID 19433268)
- the compound inhibits the reaction [NR1I3 protein binds to NCOA1 protein] (PMID 23015691)
- [the compound results in increased activity of NFE2L2 protein] which results in increased expression of NQO1 mRNA (PMID 17724089)
- [the compound results in increased activity of NFE2L2 protein] which results in increased expression of TXN1 mRNA (PMID 17724089)
- the compound results in increased localization of and results in increased activity of NFE2L2 protein (PMID 17724089)
- NFE2L2 protein promotes the reaction [the compound results in increased expression of NQO1 mRNA] (PMID 20977460)
- NFE2L2 protein promotes the reaction [the compound results in increased expression of TXNRD1 mRNA] (PMID 20977460)
- NFE2L2 protein promotes the reaction [the compound results in increased expression of TXNRD1 protein] (PMID 20977460)
- Vardenafil Dihydrochloride inhibits the reaction [the compound results in decreased expression of NFE2L2 mRNA] (PMID 29794447)
- Vardenafil Dihydrochloride inhibits the reaction [the compound results in decreased expression of NFE2L2 protein] (PMID 29794447)
- Vardenafil Dihydrochloride inhibits the reaction [the compound results in increased expression of NLRP3 mRNA] (PMID 29794447)
- Vardenafil Dihydrochloride inhibits the reaction [the compound results in increased expression of NLRP3 protein] (PMID 29794447)
- Vardenafil Dihydrochloride inhibits the reaction [the compound results in decreased expression of NQO1 mRNA] (PMID 29794447)
- [the compound co-treated with Pregnenolone Carbonitrile] results in decreased expression of NR0B2 mRNA (PMID 20359477)
- the compound inhibits the reaction [NR1H3 protein results in increased expression of SLC51A mRNA] (PMID 17256725)
- the compound inhibits the reaction [NR1H3 protein results in increased expression of SLCO1B2 mRNA] (PMID 17256725)
- NR1H3 protein inhibits the reaction [the compound results in decreased expression of SLC10A1 mRNA] (PMID 17256725)
- NR1H3 protein inhibits the reaction [the compound results in increased expression of SLC10A2 mRNA] (PMID 17256725)
- NR1H3 protein inhibits the reaction [the compound results in increased expression of SLC51B mRNA] (PMID 17256725)
- NR1H3 protein results in decreased susceptibility to the compound (PMID 17256725)
- 1,4-bis(2-(3,5-dichloropyridyloxy))benzene inhibits the reaction [the compound inhibits the reaction [NR1I3 protein results in increased expression of NR1H4 mRNA]] (PMID 19196849)
- the compound inhibits the reaction [NR1I3 protein results in increased expression of NR1H4 mRNA] (PMID 19196849)
- NR1H4 protein promotes the reaction [the compound results in increased expression of TGFB1 mRNA] (PMID 21480330)
- NR1H4 protein results in increased susceptibility to the compound (PMID 21480330)
- NR1H4 results in increased susceptibility to the compound (PMID 12875239)
- Phenobarbital inhibits the reaction [the compound inhibits the reaction [NR1I3 protein results in increased expression of NR1H4 mRNA]] (PMID 19196849)
- NR1I2 protein results in decreased susceptibility to the compound (PMID 15358766)
- NR1I2 results in increased susceptibility to the compound (PMID 19797606)
- 1,4-bis(2-(3,5-dichloropyridyloxy))benzene promotes the reaction [the compound affects the localization of and results in increased activity of NR1I3 protein] (PMID 19433268)
- [1,4-bis(2-(3,5-dichloropyridyloxy))benzene results in increased activity of NR1I3 protein] which results in decreased susceptibility to the compound (PMID 19196849)
- the compound affects the localization of and results in increased activity of NR1I3 protein (PMID 19433268)
- NR1I3 protein promotes the reaction [1,4-bis(2-(3,5-dichloropyridyloxy))benzene inhibits the reaction [the compound results in decreased expression of UGT1A1 mRNA]] (PMID 19196849)
- NR1I3 protein promotes the reaction [Phenobarbital inhibits the reaction [the compound results in decreased expression of UGT1A1 mRNA]] (PMID 19196849)
- NR1I3 protein promotes the reaction [Phenobarbital inhibits the reaction [the compound results in increased abundance of Bile Acids and Salts]] (PMID 19196849)
- NR1I3 protein results in decreased susceptibility to the compound (PMID 14742670, 15358766, 19433268)
- oltipraz inhibits the reaction [the compound affects the localization of and results in increased activity of NR1I3 protein] (PMID 19433268)
- Phenobarbital promotes the reaction [the compound affects the localization of and results in increased activity of NR1I3 protein] (PMID 19433268)
- [Phenobarbital results in increased activity of NR1I3 protein] which results in decreased susceptibility to the compound (PMID 19196849)
- Pregnenolone Carbonitrile inhibits the reaction [the compound affects the localization of and results in increased activity of NR1I3 protein] (PMID 19433268)
- SMAD3 protein promotes the reaction [the compound results in increased expression of PCYT1B mRNA] (PMID 23034213)
- SMAD3 protein promotes the reaction [the compound results in increased expression of PLD1 mRNA] (PMID 23034213)
- SMAD3 protein promotes the reaction [the compound results in increased expression of PLD2 mRNA] (PMID 23034213)
- Pregnenolone Carbonitrile inhibits the reaction [the compound results in increased expression of PLSCR1 mRNA] (PMID 20359477)
- POR gene mutant form results in increased abundance of the compound (PMID 25034404)
- [the compound co-treated with Pregnenolone Carbonitrile] results in decreased expression of PPARA mRNA (PMID 20359477)
- Vardenafil Dihydrochloride inhibits the reaction [the compound results in increased expression of PYCARD mRNA] (PMID 29794447)
- Vardenafil Dihydrochloride inhibits the reaction [the compound results in increased expression of PYCARD protein] (PMID 29794447)
- the compound promotes the reaction [VDR protein binds to RXRA protein] (PMID 15824121)
- Pregnenolone Carbonitrile inhibits the reaction [the compound results in decreased expression of SCD1 mRNA] (PMID 20359477)
- [the compound co-treated with 1,4-bis(2-(3,5-dichloropyridyloxy))benzene] results in increased expression of SLC10A1 mRNA (PMID 18032408)
- SMAD3 protein promotes the reaction [the compound results in decreased expression of SLC10A1 mRNA] (PMID 23034213)
- SMAD3 protein promotes the reaction [the compound results in increased expression of SLC51B mRNA] (PMID 23034213)
- SMAD3 protein results in increased susceptibility to the compound (PMID 23034213)
- Pregnenolone Carbonitrile inhibits the reaction [the compound results in decreased expression of SREBF1 mRNA] (PMID 20359477)
- Vardenafil Dihydrochloride inhibits the reaction [the compound results in increased expression of TNF protein] (PMID 29794447)
- TULP3 protein binds to the compound (PMID 39695235)
- 1,4-bis(2-(3,5-dichloropyridyloxy))benzene inhibits the reaction [the compound results in decreased expression of UGT1A1 mRNA] (PMID 19196849)
- Phenobarbital inhibits the reaction [the compound results in decreased expression of UGT1A1 mRNA] (PMID 19196849)
- the compound binds to and results in increased activity of VDR protein (PMID 21291553)
- the compound binds to and results in increased activity of VDR protein mutant form (PMID 21291553)

Effects on cell and tissue processes:
- AXIN1 protein affects the reaction [the compound results in decreased acetyl-CoA carboxylase activity], in Embryo, Mammalian, Fibroblasts (PMID 39695235)
- AXIN1 protein affects the reaction [the compound results in decreased acetyl-CoA carboxylase activity], in Liver (PMID 39695235)
- AXIN1 protein affects the reaction [the compound results in decreased acetyl-CoA carboxylase activity], in Muscles (PMID 39695235)
- AXIN2 protein affects the reaction [the compound results in decreased acetyl-CoA carboxylase activity], in Muscles (PMID 39695235)
- LAMTOR1 protein affects the reaction [the compound results in decreased acetyl-CoA carboxylase activity], in Embryo, Mammalian, Fibroblasts (PMID 39695235)
- LAMTOR1 protein affects the reaction [the compound results in decreased acetyl-CoA carboxylase activity], in Liver (PMID 39695235)
- LAMTOR1 protein affects the reaction [the compound results in decreased acetyl-CoA carboxylase activity], in Muscles (PMID 39695235)
- the compound results in decreased acetyl-CoA carboxylase activity, in Embryo, Mammalian, Fibroblasts (PMID 39695227, 39695235)
- the compound results in decreased acetyl-CoA carboxylase activity, in Muscle, Skeletal (PMID 39695227)
- the compound results in decreased acetyl-CoA carboxylase activity, in Liver (PMID 39695235)
- the compound results in decreased acetyl-CoA carboxylase activity, in Muscles (PMID 39695235)
- [Niacinamide co-treated with trichostatin A] inhibits the reaction [the compound results in decreased acetyl-CoA carboxylase activity], in Embryo, Mammalian, Fibroblasts (PMID 39695235)
- SIRT1 protein mutant form inhibits the reaction [the compound results in decreased acetyl-CoA carboxylase activity], in Embryo, Mammalian, Fibroblasts (PMID 39695235)
- TULP3 protein affects the reaction [the compound results in decreased acetyl-CoA carboxylase activity], in Embryo, Mammalian, Fibroblasts (PMID 39695235)
- AXIN1 protein affects the reaction [the compound results in increased AMP-activated protein kinase activity], in Embryo, Mammalian, Fibroblasts (PMID 39695235)
- AXIN1 protein affects the reaction [the compound results in increased AMP-activated protein kinase activity], in Liver (PMID 39695235)
- AXIN1 protein affects the reaction [the compound results in increased AMP-activated protein kinase activity], in Muscles (PMID 39695235)
- AXIN2 protein affects the reaction [the compound results in increased AMP-activated protein kinase activity], in Muscles (PMID 39695235)
- LAMTOR1 protein affects the reaction [the compound results in increased AMP-activated protein kinase activity], in Embryo, Mammalian, Fibroblasts (PMID 39695235)
- LAMTOR1 protein affects the reaction [the compound results in increased AMP-activated protein kinase activity], in Liver (PMID 39695235)
- LAMTOR1 protein affects the reaction [the compound results in increased AMP-activated protein kinase activity], in Muscles (PMID 39695235)
- the compound results in increased AMP-activated protein kinase activity, in Embryo, Mammalian, Fibroblasts (PMID 39695227, 39695235)
- the compound results in increased AMP-activated protein kinase activity, in Hepatocytes, Cells, Cultured (PMID 39695227)
- the compound results in increased AMP-activated protein kinase activity, in Muscle Cells, Cells, Cultured (PMID 39695227)
- the compound results in increased AMP-activated protein kinase activity, in Muscle, Skeletal (PMID 39695227)
- the compound results in increased AMP-activated protein kinase activity, in Liver (PMID 39695235)
- the compound results in increased AMP-activated protein kinase activity, in Muscles (PMID 39695235)
- [Niacinamide co-treated with trichostatin A] inhibits the reaction [the compound results in increased AMP-activated protein kinase activity], in Embryo, Mammalian, Fibroblasts (PMID 39695235)
- TULP3 protein affects the reaction [the compound results in increased AMP-activated protein kinase activity], in Embryo, Mammalian, Fibroblasts (PMID 39695235)
- [1-Naphthylisothiocyanate affects bile acid metabolic process] which results in decreased abundance of the compound, in Bile (PMID 37348807)
- [1-Naphthylisothiocyanate affects bile acid metabolic process] which results in increased abundance of the compound, in Plasma (PMID 32579994)
- [2,3,7,8-tetrachlorodibenzofuran results in increased bile acid metabolic process] which results in increased abundance of the compound, in Intestine, Small (PMID 25768209)
- [2,3,7,8-tetrachlorodibenzofuran results in increased bile acid metabolic process] which results in increased abundance of the compound, in Cecum (PMID 25768209)
- [Arsenic affects bile acid metabolic process] which results in increased abundance of the compound, in Feces (PMID 39317010)
- cryptotanshinone inhibits the reaction [[the compound affects bile acid metabolic process] which results in increased abundance of Bile Acids and Salts], in Plasma (PMID 36804361)
- [dihydrotanshinone I affects bile acid metabolic process] which results in decreased hydroxylation of the compound, in Microsomes, Liver (PMID 36804361)
- dihydrotanshinone I affects the reaction [[the compound affects bile acid metabolic process] which results in increased abundance of Bile Acids and Salts], in Plasma (PMID 36804361)
- [enilconazole results in increased bile acid metabolic process] which results in increased abundance of the compound, in Serum (PMID 32814239)
- [[enilconazole results in increased modulation of biological quality in another organism] which results in increased bile acid metabolic process] which affects the abundance of the compound, in Serum (PMID 32814239)
- [Ketoconazole affects bile acid metabolic process] which results in decreased hydroxylation of the compound, in Microsomes, Liver (PMID 36804361)
- the compound affects bile acid metabolic process, in Plasma (PMID 36804361)
- [the compound affects bile acid metabolic process] which results in increased abundance of Bile Acids and Salts, in Plasma (PMID 36804361)
- Pregnenolone Carbonitrile inhibits the reaction [[the compound affects bile acid metabolic process] which results in increased abundance of Bile Acids and Salts], in Plasma (PMID 36804361)
- [procymidone affects bile acid metabolic process] which results in decreased abundance of the compound, in Serum (PMID 36764477)
- SEW2871 inhibits the reaction [[1-Naphthylisothiocyanate affects bile acid metabolic process] which results in increased abundance of the compound], in Plasma (PMID 32579994)
- tanshinone inhibits the reaction [[the compound affects bile acid metabolic process] which results in increased abundance of Bile Acids and Salts], in Plasma (PMID 36804361)
- [Tetrachlorodibenzodioxin affects bile acid secretion] which results in decreased secretion of the compound, in Bile (PMID 29452137)
- 1-(2-cyano-3,12-dioxooleana-1,9-dien-28-oyl) imidazole inhibits the reaction [[NFE2L2 gene mutant form affects canalicular bile acid transport] which results in decreased abundance of the compound], in Serum (PMID 32738332)
- [1-(2-cyano-3,12-dioxooleana-1,9-dien-28-oyl) imidazole results in increased canalicular bile acid transport] which results in decreased abundance of the compound, in Serum (PMID 32738332)
- [KEAP1 gene mutant form affects canalicular bile acid transport] which results in decreased abundance of the compound, in Serum (PMID 32738332)
- [NFE2L2 gene mutant form affects canalicular bile acid transport] which results in increased abundance of the compound, in Serum (PMID 32738332)
- the compound results in decreased cell redox homeostasis, in Liver (PMID 29794447)
- [the compound results in decreased cell redox homeostasis] which results in decreased abundance of Antioxidants, in Liver (PMID 29794447)
- Vardenafil Dihydrochloride inhibits the reaction [the compound results in decreased cell redox homeostasis], in Liver (PMID 29794447)
- Vardenafil Dihydrochloride inhibits the reaction [[the compound results in decreased cell redox homeostasis] which results in decreased abundance of Antioxidants], in Liver (PMID 29794447)
- the compound results in increased cellular respiration, in Mitochondria (PMID 39695227)
- the compound results in increased cellular response to DNA damage stimulus, in Liver (PMID 24742700)
- the compound affects fatty acid metabolic process, in Serum (PMID 39695227)
- [the compound affects fatty acid metabolic process] which results in increased abundance of Fatty Acids, Nonesterified, in Serum (PMID 39695227)
- the compound results in increased glucose metabolic process, in Blood (PMID 39695227)
- [the compound results in increased glucose metabolic process] which results in decreased abundance of Glucose, in Blood (PMID 39695227)
- the compound results in increased glutathione metabolic process, in Liver (PMID 29794447)
- [the compound results in increased glutathione metabolic process] which results in decreased abundance of Glutathione, in Liver (PMID 29794447)
- Vardenafil Dihydrochloride inhibits the reaction [the compound results in increased glutathione metabolic process], in Liver (PMID 29794447)
- Vardenafil Dihydrochloride inhibits the reaction [[the compound results in increased glutathione metabolic process] which results in decreased abundance of Glutathione], in Liver (PMID 29794447)
- the compound results in decreased histone H3-K9 deacetylation, in Embryo, Mammalian, Fibroblasts (PMID 39695235)
- TULP3 protein affects the reaction [the compound results in decreased histone H3-K9 deacetylation], in Embryo, Mammalian, Fibroblasts (PMID 39695235)
- cryptotanshinone inhibits the reaction [the compound results in increased leukocyte migration involved in inflammatory response], in Liver (PMID 36804361)
- dihydrotanshinone I inhibits the reaction [the compound results in increased leukocyte migration involved in inflammatory response], in Liver (PMID 36804361)
- the compound results in increased leukocyte migration involved in inflammatory response, in Liver (PMID 36804361)
- Pregnenolone Carbonitrile inhibits the reaction [the compound results in increased leukocyte migration involved in inflammatory response], in Liver (PMID 36804361)
- tanshinone inhibits the reaction [the compound results in increased leukocyte migration involved in inflammatory response], in Liver (PMID 36804361)
- the compound results in increased lipid oxidation, in Liver (PMID 29794447)
- [the compound results in increased lipid oxidation] which results in increased abundance of 4-hydroxy-2-nonenal, in Liver (PMID 29794447)
- [the compound results in increased lipid oxidation] which results in increased abundance of Malondialdehyde, in Liver (PMID 29794447)
- Vardenafil Dihydrochloride inhibits the reaction [the compound results in increased lipid oxidation], in Liver (PMID 29794447)
- Vardenafil Dihydrochloride inhibits the reaction [[the compound results in increased lipid oxidation] which results in increased abundance of 4-hydroxy-2-nonenal], in Liver (PMID 29794447)
- Vardenafil Dihydrochloride inhibits the reaction [[the compound results in increased lipid oxidation] which results in increased abundance of Malondialdehyde], in Liver (PMID 29794447)
- the compound results in increased locomotion involved in locomotory behavior (PMID 39695227)
- the compound affects NAD metabolic process, in Muscles (PMID 39695227)
- the compound affects NAD metabolic process, in Embryo, Mammalian, Fibroblasts (PMID 39695235)
- [the compound affects NAD metabolic process] which results in increased abundance of NAD, in Muscles (PMID 39695227)
- [the compound affects NAD metabolic process] which results in increased abundance of NAD, in Embryo, Mammalian, Fibroblasts (PMID 39695235)
- the compound results in increased negative regulation of superoxide dismutase activity, in Liver (PMID 29794447)
- Vardenafil Dihydrochloride inhibits the reaction [the compound results in increased negative regulation of superoxide dismutase activity], in Liver (PMID 29794447)
- the compound results in increased neutrophil migration, in Liver (PMID 24742700)
- the compound results in increased nitric oxide metabolic process, in Liver (PMID 29794447)
- [the compound results in increased nitric oxide metabolic process] which results in increased abundance of Nitrogen Oxides, in Liver (PMID 29794447)
- Vardenafil Dihydrochloride inhibits the reaction [the compound results in increased nitric oxide metabolic process], in Liver (PMID 29794447)
- Vardenafil Dihydrochloride inhibits the reaction [[the compound results in increased nitric oxide metabolic process] which results in increased abundance of Nitrogen Oxides], in Liver (PMID 29794447)
- the compound results in increased positive regulation of NF-kappaB transcription factor activity, in Liver (PMID 29794447)
- Vardenafil Dihydrochloride inhibits the reaction [the compound results in increased positive regulation of NF-kappaB transcription factor activity], in Liver (PMID 29794447)
- the compound results in increased positive regulation of NLRP3 inflammasome complex assembly, in Liver (PMID 29794447)
- Vardenafil Dihydrochloride inhibits the reaction [the compound results in increased positive regulation of NLRP3 inflammasome complex assembly], in Liver (PMID 29794447)
- the compound affects protein import into nucleus, in Embryo, Mammalian, Fibroblasts (PMID 39695227)
- [the compound affects protein import into nucleus] which results in increased import of TFEB protein, in Embryo, Mammalian, Fibroblasts (PMID 39695227)
- [Atorvastatin affects regulation of bile acid metabolic process] which results in increased abundance of the compound, in Serum (PMID 25278499)
- [Methamphetamine results in decreased regulation of bile acid metabolic process] which results in decreased abundance of the compound, in Cecum (PMID 35688268)
- obeticholic acid inhibits the reaction [[Methamphetamine results in decreased regulation of bile acid metabolic process] which results in decreased abundance of the compound], in Cecum (PMID 35688268)
- [obeticholic acid results in decreased regulation of bile acid metabolic process] which results in increased abundance of the compound, in Cecum (PMID 35688268)

Compound: Lithocholic Acid (MeSH D008095)
